Organism: Mycobacterium bovis (strain BCG / Pasteur 1173P2)

Member: Bifunctional protein FolD, gene folD (BCG_3428c), UniProt A1KP49, EC 1.5.1.5, 3.5.4.9
  (6R)-5,10-methylene-5,6,7,8-tetrahydrofolate + NADP(+) = (6R)-5,10-methenyltetrahydrofolate + NADPH [RHEA:22812]
  (6R)-5,10-methenyltetrahydrofolate + H2O = (6R)-10-formyltetrahydrofolate + H(+) [RHEA:23700]
  Function: Catalyzes the oxidation of 5,10-methylenetetrahydrofolate to 5,10-methenyltetrahydrofolate and then the hydrolysis of 5,10-methenyltetrahydrofolate to 10-formyltetrahydrofolate.
  Evidence for the pathway: by sequence model

Pathway: tetrahydrofolate interconversion (one-carbon metabolism) in Mycobacterium bovis (strain BCG / Pasteur 1173P2).
